POU4F1: innate immunity interactions
Curated in InnateDB. Organism: Homo sapiens.

POU4F1 interacts with EGR1 (physical association; POU4F1 dna). chromatin immunoprecipitation assay, prostate cancer cell line, PMID 19032775